Reaction: dATP + DNA <-> Diphosphate + DNA (SABIO-RK)

Bacteriophage RB69: DNA-directed DNA polymerase (EC 2.7.7.7), 43 (Q38087). Source: Steady-State Kinetic Characterization of RB69 DNA Polymerase Mutants That Affect dNTP Incorporation (PMID 10387055).
  - DNA + dATP => DNA + Diphosphate
  - dATP + DNA => Diphosphate + DNA
  - dATP + DNA => DNA + Diphosphate
  values for mutant D222A/D327A, pH 8.8, 30.0 °C: Km(dATP) 3.4e-07 M, kcat(dATP) 0.22 s^-1
  values for mutant D222A/D327A/K483A, pH 8.8, 30.0 °C: Km(dATP) 3.3e-07 M, kcat(dATP) 0.23 s^-1
  values for mutant D222A/D327A/Y567A, pH 8.8, 30.0 °C: Km(dATP) 5.9e-07 M, kcat(dATP) 0.06 s^-1
  values for mutant D222A/D327A/R482A, pH 8.8, 30.0 °C: Km(dATP) 6.4e-06 M, kcat(dATP) 0.0053 s^-1
  values for mutant D222A/D327A/K486A, pH 8.8, 30.0 °C: Km(dATP) 6e-06 M, kcat(dATP) 0.006 s^-1
  values for mutant D222A/D327A/K560A, pH 8.8, 30.0 °C: Km(dATP) 0.0001 M, kcat(dATP) 0.2 s^-1
  values for mutant D222A/D327A/N564A, pH 8.8, 30.0 °C: Km(dATP) 1e-05 M, kcat(dATP) 0.083 s^-1
Escherichia coli: DNA-directed DNA polymerase (EC 2.7.7.7). Source: Efficient and accurate bypass of N2-(1-carboxyethyl)-2'-deoxyguanosine by DinB DNA polymerase in vitro and in vivo (PMID 18562283).
  - dATP + DNA => DNA + Diphosphate; pH 7.5, 37 °C; Vmax 1.033e-11 ± 1.167e-12 M s^-1, concentration(dATP) 0 to 0.002 M, concentration(DNA) 1e-08 M, concentration(unknown compound) 0.001 mg/ml, Vmax/Km(dATP) 1.228e-08 s^-1, Km(dATP) 0.000841 ± 7.4e-05 M
  - dATP + DNA => DNA + Diphosphate; pH 7.5, 37 °C; Vmax/Km(dATP) 3.367e-09 s^-1, Vmax 2.667e-12 ± 1.667e-13 M s^-1, concentration(unknown compound) 0.001 mg/ml, concentration(dATP) 0 to 0.002 M, Km(dATP) 0.00079 ± 8.9e-05 M, concentration(DNA) 1e-08 M
Homo sapiens: DNA nucleotidylexotransferase (EC 2.7.7.31).
  - DNA + dATP => Diphosphate + DNA; rate law Michaelis-Menten; recombinant; pH 7.2, 35 °C; Km(dATP) 0.00053 ± 9e-05 M, concentration(DNA) 1e-05 M, concentration(unknown compound) 0.04 to 0.1 mg/ml, kcat/Km(dATP) 6.119e+07 M^-1 s^-1, kcat 3.2e+04 s^-1
  - DNA + dATP => Diphosphate + DNA; rate law Michaelis-Menten; recombinant; pH 7.2, 35 °C; concentration(dATP) 0.001 M, Km(DNA) 2.74e-06 ± 7.8e-07 M, kcat 3.2e+04 s^-1, concentration(unknown compound) 0.04 to 0.1 mg/ml
Homo sapiens: DNA-directed DNA polymerase (EC 2.7.7.7).
  - DNA + dATP => DNA + Diphosphate; pH 8, 30 °C; Vmax 6.667e-11 ± 4.333e-11 M s^-1, Vmax/Km(dATP) 3.917e+04 M^-1 s^-1, Km(dATP) 0.0017 ± 0.0007 M, concentration(unknown compound) 1e-09 M, concentration(dATP) 0 to 4e-06 M, concentration(DNA) 5e-08 M
  - dATP + DNA => DNA + Diphosphate; rate law Michaelis-Menten; recombinant; pH 8.8; Vmax/Km(dATP) 9.95e-06 s^-1, Vmax 1.095e-09 ± 9e-11 M s^-1, concentration(unknown compound) 1e-08 M, concentration(DNA) 2.5e-07 M, concentration(dATP) 1e-05 to 0.003 M, Km(dATP) 0.00011 ± 3e-05 M
  - dATP + DNA => DNA + Diphosphate; rate law Michaelis-Menten; recombinant; pH 8.8; concentration(dATP) 1e-05 to 0.003 M, concentration(DNA) 2.5e-07 M, Vmax/Km(dATP) 1.57e-06 s^-1, Km(dATP) 0.000394 ± 0.000146 M, concentration(unknown compound) 1e-08 M, Vmax 6.22e-10 ± 7e-11 M s^-1
Human immunodeficiency virus: RNA-directed DNA polymerase (EC 2.7.7.49). Source: Nucleotide specificity of HIV-1 reverse transcriptases with amino acid substitutions affecting Ala-114 (PMID 15548134).
  - DNA + dATP => Diphosphate + DNA; rate law Michaelis-Menten; recombinant; pH 7, 37 °C; concentration(dATP) 3.2e-08 to 0.0025 M, Km(dATP) 4.7e-08 ± 1.6e-08 M, concentration(unknown compound) 1.5e-09 to 8e-09 M, kcat/Km(dATP) 1.16e+06 M^-1 s^-1, kcat 0.05417 ± 0.01667 s^-1, concentration(DNA) 3e-08 M
  - dATP + DNA => Diphosphate + DNA
  - dATP + DNA => DNA + Diphosphate
  - DNA + dATP => DNA + Diphosphate; recombinant; pH 7, 37 °C; concentration(dATP) 0.00025 to 0.0075 M, kcat 0.0003 ± 3.333e-05 s^-1, concentration(DNA) 3e-08 M, concentration(unknown compound) 1.5e-09 to 8e-09 M
Saccharomyces cerevisiae: DNA-directed DNA polymerase (EC 2.7.7.7).
  - DNA + dATP => Diphosphate + DNA; rate law Michaelis-Menten; recombinant; pH 7.5, 30 °C; Km(dATP) 8.1e-05 ± 2.9e-06 M, concentration(dATP) 0 to 0.002 M, unknown(dATP) 0.00042
  - DNA + dATP => DNA + Diphosphate; rate law Michaelis-Menten; recombinant; pH 7.5, 30 °C; Km(dATP) 0.000267 ± 1.8e-05 M, concentration(dATP) 0 to 0.002 M, unknown(dATP) 5.5e-05
  - dATP + DNA => DNA + Diphosphate; rate law Michaelis-Menten; recombinant; pH 7.5, 30 °C; unknown(dATP) 0.0001, Km(dATP) 0.000118 ± 5e-06 M, concentration(dATP) 0 to 0.002 M